Ndst1 (MGI:MGI:104719)
GO-CAM causal activity model. Organism: Mus musculus.

Annotated activities:
- Ndst1 has deacetylase activity [PMID 11087757]
- Ndst1 has heparan sulfate N-sulfotransferase activity [PMID 10664446]
- Ndst1 acts causally upstream of or within embryo development (results in development of lower jaw skeleton) [PMID 16020517]
- Ndst1 acts causally upstream of or within positive regulation of smoothened signaling pathway (occurs in nose) [PMID 16020517]
- Ndst1 acts causally upstream of or within forebrain development (results in development of diencephalon) [PMID 16020517]
- Ndst1 acts causally upstream of or within coronary vasculature development [PMID 25807483]
- Ndst1 acts causally upstream of or within embryonic neurocranium morphogenesis [PMID 16020517]
- Ndst1 acts causally upstream of or within protein deacetylation [PMID 10852901]
- Ndst1 acts causally upstream of or within heart development [PMID 25807483]
- Ndst1 acts causally upstream of or within protein sulfation [PMID 10852901]
- Ndst1 acts causally upstream of or within positive regulation of smoothened signaling pathway (occurs in midbrain) [PMID 16020517]
- Ndst1 acts causally upstream of or within respiratory gaseous exchange by respiratory system [PMID 10664446]
- Ndst1 acts causally upstream of or within cardiac septum development [PMID 25807483]
- Ndst1 acts causally upstream of or within forebrain development (results in development of telencephalon) [PMID 16020517]
- Ndst1 acts causally upstream of or within animal organ morphogenesis [PMID 10852901]
- Ndst1 acts causally upstream of or within polysaccharide biosynthetic process [PMID 10852901]
- Ndst1 acts causally upstream of or within positive regulation of smoothened signaling pathway (occurs in forebrain) [PMID 16020517]
- Ndst1 acts causally upstream of or within embryo development (results in development of nose) [PMID 16020517]
- Ndst1 acts causally upstream of or within midbrain development (results in development of midbrain) [PMID 16020517]
- Ndst1 acts causally upstream of or within embryonic viscerocranium morphogenesis [PMID 16020517]
- Ndst1 acts causally upstream of or within positive regulation of MAPK cascade (occurs in head mesenchyme; occurs in fibroblast) [PMID 16020517]
- Ndst1 acts causally upstream of or within aorta development [PMID 25807483]
- Ndst1 acts causally upstream of or within fibroblast growth factor receptor signaling pathway (occurs in head mesenchyme; occurs in fibroblast) [PMID 16020517]
- Ndst1 acts causally upstream of or within forebrain development (results in development of forebrain) [PMID 16020517]
- Ndst1 acts causally upstream of or within positive regulation of smoothened signaling pathway (occurs in lower jaw skeleton) [PMID 16020517]
- Ndst1 acts causally upstream of or within glycosaminoglycan metabolic process [PMID 16020517]
- Ndst1 has sulfotransferase activity [PMID 11087757]